Anti-metastatic mechanisms of herbal medicine in liver cancer: Herbal medicines interrupt signaling transduction and EMT cascades related with cancer cell migration and metastasis
Recent Advances in Anti-Metastatic Approaches of Herbal Medicines in 5 Major Cancers: From Traditional Medicine to Modern Drug Discovery. Jinkyung Park, et al. Antioxidants (Basel). 2021 Apr;10(4):527. PMC8065873, F4

Schematic diagram of anti-metastatic mechanisms of herbal medicine in liver cancer: Herbal medicines interrupt signaling transduction and EMT cascades related with cancer cell migration and metastasis. ERK/JNK signaling pathway activates the AP-1 activity. Precedent cascades of ERK/PI3K/AKT regulate the NF-κB activity. Both AP-1 and NF-κB bind to promoter sites of MMP-9. distal-less homeobox 2 (DLX2) can activate the EMT process which generally begins with TGF-β1 by Smad3 phosphorylation. Wnt/β-catenin pathway and its transcription activity also activate Snail, composing a process of EMT. On the other hand, immuno-elevating and anti-angiogenic effects of herbal medicines can inhibit microenvironment creation for cancer metastasis. VEGF, RGS-5, and HIF-1α create some of the tumor microenvironments and vasculature. Cancer cells can induce an immuno-suppressive microenvironment that makes tumor growth and metastasis available by secreting TGF-β1 and recruiting Tregs or differentiating CD4. Abbrevation: acRoots, Actinidia chinensis Planch root; OD, Oldenlandia diffusa; RS, Rhazya stricta; SCB, Salvia chinensis Benth; BYHWD, Buyang Huanwu decoction; CZK, combination of curcuma zedoary and kelp; SNS, Sini-san; SYY, SongYouYin; YGJDSJ, Yanggan Jiedu Sanjie.

Possible Homo sapiens genes, matched automatically to the figure's text: DLX2, ZEB1, RGS5, CDH1, CTNNB1, STAT3, WT1, MTOR, CXCR4
